Reaction: UDPglucuronate + Umbelliferone <-> UDP + Umbelliferone glucuronide (SABIO-RK)
MetaNetX Reaction: MNXR130166

Homo sapiens: glucuronosyltransferase (EC 2.4.1.17), UGT1A9 (O60656). Source: Rapid simultaneous determination of metabolic clearance of multiple compounds catalyzed in vitro by recombinant human UDP-glucuronosyltransferases (PMID 15866534).
  - UDPglucuronate + Umbelliferone => UDP + Umbelliferone glucuronide; tissue liver; rate law Michaelis-Menten; recombinant; pH 7.4, 37 °C; Km(Umbelliferone) 0.000111 M, concentration(unknown compound) 0.004 to 0.2 mg/ml, concentration(Umbelliferone) 5.55e-05 to 0.000555 M, Vmax 3.803e-08 mol s^-1 g^-1, Vmax/Km(Umbelliferone) 0.00035 l g^-1 s^-1, concentration(UDPglucuronate) 0.001 M
Homo sapiens: glucuronosyltransferase (EC 2.4.1.17), UGT1A1 (P22309). Source: Rapid simultaneous determination of metabolic clearance of multiple compounds catalyzed in vitro by recombinant human UDP-glucuronosyltransferases (PMID 15866534).
  - Umbelliferone + UDPglucuronate => Umbelliferone glucuronide + UDP; tissue liver; rate law Michaelis-Menten; recombinant; pH 7.4, 37 °C; concentration(UDPglucuronate) 0.001 M, Vmax/Km(Umbelliferone) 2.667e-05 l g^-1 s^-1, concentration(Umbelliferone) 0.000147 to 0.00147 M, Vmax 7.7e-09 mol s^-1 g^-1, Km(Umbelliferone) 0.000294 M, concentration(unknown compound) 0.004 to 0.2 mg/ml
Homo sapiens: glucuronosyltransferase (EC 2.4.1.17), UGT2B15 (P54855). Source: Rapid simultaneous determination of metabolic clearance of multiple compounds catalyzed in vitro by recombinant human UDP-glucuronosyltransferases (PMID 15866534).
  - Umbelliferone + UDPglucuronate => Umbelliferone glucuronide + UDP; tissue liver; rate law Michaelis-Menten; recombinant; pH 7.4, 37 °C; Vmax/Km(Umbelliferone) 1.233e-06 l g^-1 s^-1, concentration(Umbelliferone) 0.0001695 to 0.00147 M, Km(Umbelliferone) 0.000339 M, concentration(UDPglucuronate) 0.001 M, concentration(unknown compound) 0.004 to 0.2 mg/ml, Vmax 4.167e-10 mol s^-1 g^-1